SLCO4C1 (Homo sapiens): relations recorded in Comparative Toxicogenomics Database
Pathway Commons computed the links between genes from records about chemicals. Many just mean that two genes share a chemical or a treatment in the cited papers.

SLCO4C1 has its expression controlled by ESR2 [PMID 19059307]; NOG [PMID 27188386].
SLCO4C1 is affected by (-)-demecolcine [PMID 23649840]; 17beta-estradiol [PMID 21185374]; 2,3,7,8-tetrachlorodibenzodioxine [PMID 19770486, 20106945, 21632981, 21998131]; 2-palmitoylglycerol [PMID 37199045]; 3-isobutyl-1-methyl-7H-xanthine [PMID 16997883]; 8-Br-cAMP [PMID 16997883]; N-methyl-4-phenylpyridinium [PMID 24810058]; S-(1,2-dichlorovinyl)-L-cysteine [PMID 35811015]; Vincristine [PMID 23649840]; aflatoxin B1 [PMID 20106945, 21632981, 21641981, 27153756, 30157460]; all-trans-retinoic acid [PMID 21934132, 33167477]; amiodarone [PMID 19774075]; aristolochic acid A [PMID 33212167]; atenolol [PMID 19915711]; azathioprine [PMID 22623647]; belinostat [PMID 26272509, 27188386]; benzo[a]pyrene [PMID 19770486, 20064835, 20106945, 21632981, 21715664, 26238291 and 2 more]; benzo[a]pyrene diol epoxide I [PMID 26238291]; butanal [PMID 26079696]; cadmium atom [PMID 35301059]; caffeine [PMID 35688186]; cyclosporin A [PMID 20106945, 24907557, 25562108]; dexamethasone [PMID 16997883]; dicrotophos [PMID 28302478]; dorsomorphin [PMID 27188386].
SLCO4C1 is affected by doxorubicin [PMID 25529476]; entinostat [PMID 26272509, 27188386]; ethyl methanesulfonate [PMID 23649840]; formaldehyde [PMID 23649840]; isotretinoin [PMID 20436886]; lipopolysaccharide [PMID 35811015]; mercury dibromide [PMID 27188386]; methamphetamine [PMID 25290377]; methylmercury chloride [PMID 27720909, 28001369]; nickel atom [PMID 23195993, 24768652]; p-chloromercuribenzoic acid [PMID 26272509, 27188386]; panobinostat [PMID 26272509, 27188386]; perfluorononanoic acid [PMID 32588087]; perfluorooctane-1-sulfonic acid [PMID 27153767]; phenylmercury acetate [PMID 26272509, 27188386]; potassium chromate [PMID 22714537]; quercetin [PMID 21632981]; raloxifene hydrochloride [PMID 19059307]; rifampicin [PMID 27199754]; silicon dioxide [PMID 25895662]; sodium arsenite [PMID 22714537]; sulforaphane [PMID 26833863]; sunitinib [PMID 31533062]; tamoxifen [PMID 19059307]; trichostatin A [PMID 24935251, 26272509, 27188386].
SLCO4C1 is affected by triphenyl phosphate [PMID 28934090]; valproic acid [PMID 23179753, 24383497, 24935251, 25979313, 26272509, 27188386 and 2 more]; vorinostat [PMID 26272509, 27188386]; zoledronic acid [PMID 24714768].